an L-glycol (cpd39808) in ModelSEED biochemistry

formula C2H5O2R, charge 0; SMILES *[C@@H](O)CO

Synonyms: L-glycols

ChEBI 27636

Consumed in:
- NADP + an L-glycol <=> NADPH + H+ + a 2-hydroxycarbonyl (rxn48610)
- NAD + an L-glycol <=> NADH + H+ + a 2-hydroxycarbonyl (rxn48611)